The Na+-transporting Carboxylic Acid Decarboxylase (NaT-DC) Family (TC 3.B.1)
============================================================

Transporter Classification Database family. Class 3: Primary Active Transporters; subclass 3.B: Decarboxylation-driven transporters. Superfamily: CPA Superfamily. 7 transport systems.

3.B.1.1.1  Na+-transporting oxalo-acetate decarboxylase. Subunit stoichiometries have been described (Balsera et al., 2011). The crystal structure of the carboxyltransferase at 1.7 A resolution shows a dimer of alpha(8)beta(8) barrels with an active site metal ion, identified spectroscopically as Zn2+ (Granjon et al. 2010).
Example: Oxaloacetate decarboxylase of Salmonella typhimurium [Bacteria]
Substrates: sodium(1+)
Proteins: oadA1 (Q03030) - Oxaloacetate decarboxylase alpha chain - Salmonella typhimurium (strain LT2 / SGSC1412 / ATCC 700720) - 1 TMS - Mitochondrion outer membrane / Single-pass membrane protein; oadB2 (Q03031) - Oxaloacetate decarboxylase beta chain 2 - Salmonella typhimurium (strain LT2 / SGSC1412 / ATCC 700720) - 9 TMS - Cell membrane / Multi-pass membrane protein; oadG2 (Q03032) - Oxaloacetate decarboxylase gamma chain 2 - Salmonella typhimurium (strain LT2 / SGSC1412 / ATCC 700720) - 1 TMS - Cell membrane / Single-pass membrane protein
Structures: 6IVA, 6IWW
PMIDs: 1331067, 11677609
Pfam: PF00364, PF00682, PF02436, PF03977, PF04277

3.B.1.1.2  Na+-transporting methylmalonyl-CoA decarboxylase
Example: Methylmalonyl-CoA decarboxylase of Veillonella parvula [Bacteria]
Substrates: sodium(1+)
Proteins: mmdD (Q56724) - Methylmalonyl-CoA decarboxylase subunit delta - Veillonella parvula (Staphylococcus parvulus) - 1 TMS - Cell inner membrane / Multi-pass membrane protein; mmdA (Q57079) - Methylmalonyl-CoA decarboxylase subunit alpha - Veillonella parvula (Staphylococcus parvulus); mmdC (Q57111) - Methylmalonyl-CoA decarboxylase subunit gamma - Veillonella parvula (Staphylococcus parvulus) - Cell inner membrane / Multi-pass membrane protein; mmdB (Q57286) - Methylmalonyl-CoA decarboxylase subunit beta - Veillonella parvula (Staphylococcus parvulus) - 9 TMS - Cell inner membrane / Multi-pass membrane protein; mmdE (Q57490) - Methylmalonyl-CoA decarboxylase subunit epsilon - Veillonella parvula (Staphylococcus parvulus) - 1 TMS - Cell inner membrane / Multi-pass membrane protein
PMIDs: 8227015
Pfam: PF04277, PF01039, PF00364, PF03977

3.B.1.1.3  Na+-transporting glutaconyl-CoA decarboxylase
Example: Glutaconyl-CoA decarboxylase of Acidaminococcus fermentans [Bacteria]
Substrates: sodium(1+)
Proteins: gcdA (Q06700) - Glutaconyl-CoA decarboxylase subunit alpha - Acidaminococcus fermentans (strain ATCC 25085 / DSM 20731 / CCUG 9996 / CIP 106432 / VR4) - Cell membrane / Single-pass membrane protein; gcdB (Q9ZAA6) - Glutaconyl-CoA decarboxylase subunit beta - Acidaminococcus fermentans (strain ATCC 25085 / DSM 20731 / CCUG 9996 / CIP 106432 / VR4) - 8 TMS - Cell membrane / Multi-pass membrane protein; gcdC (Q9ZAA7) - Glutaconyl-CoA decarboxylase subunit gamma - Acidaminococcus fermentans (strain ATCC 25085 / DSM 20731 / CCUG 9996 / CIP 106432 / VR4) - Cell membrane / Multi-pass membrane protein; gcdD (Q9ZAA8) - Glutaconyl-CoA decarboxylase subunit delta - Acidaminococcus fermentans (strain ATCC 25085 / DSM 20731 / CCUG 9996 / CIP 106432 / VR4) - 1 TMS - Cell membrane / Single-pass membrane protein
Structures: 1PIX
PMIDs: 8382157, 8365476, 7607244, 12853465, 10027965
Pfam: PF01039, PF03977, PF04277, PF00364

3.B.1.1.4  Na+-transporting malonate decarboxylase
Example: Malonate decarboxylase of Malonomonas rubra [Bacteria]
Substrates: sodium(1+)
Proteins: madB (O06923) - Carboxybiotin decarboxylase - Malonomonas rubra - 11 TMS; madA (O06924) - Acetyl-S-ACP:malonate ACP transferase - Malonomonas rubra; mdcC (O06925) - Malonate decarboxylase acyl carrier protein - Malonomonas rubra - Cytoplasm; madC (O06926) - Malonyl-S-ACP:biotin-protein carboxyltransferase MADC - Malonomonas rubra - 1 TMS; madD (O06927) - Malonyl-S-ACP:biotin-protein carboxyltransferase MADD - Malonomonas rubra - Cell outer membrane; madF (O06930) - Biotin carrier protein MADF - Malonomonas rubra
PMIDs: 9128730, 8664258
Pfam: PF03977, PF01039, PF06833, PF06857, PF00364

3.B.1.1.5  Putative Na+-transporting methylmalonyl-CoA decarboxylase (Cohen et al., 2003)
Example: Putative methylmalonyl-CoA decarboxylase of Pyrococcus abyssi (α,β,γ,δ subunits) α (MmdA) β (MmdB) γ (MmdC) δ (MmdD) [Archaea]
Substrates: sodium(1+)
Proteins: Q9V0A4 - MmdA aka PYRAB08870 aka PAB1769 - Pyrococcus abyssi - 3 TMS; Q9V0A5 - MmdD aka PYRAB08860 aka PAB1770 - Pyrococcus abyssi - 1 TMS - Cell inner membrane / Multi-pass membrane protein; Q9V0A6 - MmdC aka PYRAB08850 aka PAB1771 - Pyrococcus abyssi - Cell inner membrane / Multi-pass membrane protein; Q9V0A7 - MmdB aka PYRAB08840 aka PAB1772 - Pyrococcus abyssi - 9 TMS
PMIDs: 12622808
Pfam: PF01039, PF03977, PF00364, PF04277

3.B.1.1.6  Na+-exporting oxaloacetate decarboxylase with three subunits, OadA (α), OadB (β) and OadG (γ) of 599 aas and 0 TMSs, 433 aas and 11 TMSs, and 90 aas and 1 TMS, respectively. These three subunits are 72%, 70% and 40% identical to 3.B.1.1.1. The stoichiometry of the three subunits is 4:2:2, and large amounts of the protein can be generated for crystalographic studies (Inoue and Li 2015).
Example: OadABG of Vibrio cholerae
Substrates: sodium(1+)
Proteins: oadB (Q9KTU5) - Probable oxaloacetate decarboxylase beta chain - Vibrio cholerae serotype O1 (strain ATCC 39315 / El Tor Inaba N16961) - 11 TMS - Cell membrane / Multi-pass membrane protein; oadA (Q6A1F6) - Oxaloacetate decarboxylase - Vibrio cholerae; oadG2 (Q9KTU4) - Probable oxaloacetate decarboxylase gamma chain 2 - Vibrio cholerae serotype O1 (strain ATCC 39315 / El Tor Inaba N16961)
Structures: 2NX9

3.B.1.1.7  Na+-pumping glutaconyl-CoA decarboxylase, Gcd, with subunits A4/B2/C11/C21/D2 (The stoichiometry of the subunits is given by the subscripts.). Gcd drives the endergonic translocation of Na+ across the membrane with the exergonic decarboxylation of glutaconyl-CoA (ΔG0’ ≈−30 kJ/mol) to crotonyl-CoA. Vitt et al. 2020 reported on the molecular characterization of Gcd from Clostridium symbiosum. The subunit composition is four GcdA (65 kDa), two GcdB (35 kDa), one GcdC1 (15 kDa), one GcdC2 (14 kDa), and two GcdD (10 kDa). Low-resolution structural information was achieved by electron microscopic (EM) measurements, which resulted in a 3D reconstruction model based on negative-stained particles. The Gcd structure is built up of a membrane-spanning base primarily composed of the GcdB dimer and a solvent-exposed head with the GcdA tetramer as the major component. These two globular parts are bridged by a linker presumably built up of segments of GcdC1, GcdC2 and the 2 GcdDs. The structure of the highly mobile Gcd complex represents a template for the global architecture of the Bdc family (Vitt et al. 2020).
Example: Glutaconyl-CoA decarboxylase, GcdABC1C2D of Clostridium symbiosum (previously mistakenly referred to as Bacteroides symbiosus)
Substrates: sodium(1+)
Proteins: B7TVP1 - Glutaconyl-CoA decarboxylase alpha subunit - Clostridium symbiosum; B7TVP5 - Glutaconyl-CoA decarboxylase subunit beta - Clostridium symbiosum - 9 TMS; B7TVP4 - Biotin/lipoyl-binding protein - Clostridium symbiosum; B7TVP3 - Acetyl-CoA carboxylase biotin carboxyl carrier protein subunit - Clostridium symbiosum; B7TVP2 - Glutaconyl-CoA decarboxylase subunit D - Clostridium symbiosum - 1 TMS
Structures: 3GF3, 3GF7, 3GLM, 3GMA